Organism: Pasteurella multocida (strain Pm70)

Sub-pathway: D-fructose 6-phosphate from N-acetylneuraminate
Step 1 of 5: N-acetylneuraminate lyase, gene nanA (PM1715), UniProt Q9CKB0, EC 4.1.3.3
  aceneuramate = aldehydo-N-acetyl-D-mannosamine + pyruvate [RHEA:23296]
  Location: Cytoplasm
  Function: Catalyzes the reversible aldol cleavage of N-acetylneuraminic acid (sialic acid; Neu5Ac) to form pyruvate and N-acetylmannosamine (ManNAc) via a Schiff base intermediate.
  Evidence for the pathway: by sequence model
Step 2 of 5: N-acetylmannosamine kinase, gene nanK (PM1712), UniProt Q9CKB3, EC 2.7.1.60
  an N-acyl-D-mannosamine + ATP = an N-acyl-D-mannosamine 6-phosphate + ADP + H(+) [RHEA:23832]
  Function: Catalyzes the phosphorylation of N-acetylmannosamine (ManNAc) to ManNAc-6-P.
  Evidence for the pathway: by sequence model
Step 3 of 5: N-acetylmannosamine-6-phosphate 2-epimerase, gene nanE (PM1711), UniProt Q9L6B4, EC 5.1.3.9
  an N-acyl-D-mannosamine 6-phosphate => an N-acyl-D-glucosamine 6-phosphate [RHEA:23932]
  aldehydo-N-acetyl-D-mannosamine 6-phosphate => N-acetyl-D-glucosamine 6-phosphate [RHEA:25257]
  Evidence for the pathway: by sequence model
Step 5 of 5: Glucosamine-6-phosphate deaminase, gene nagB (PM0875), UniProt Q9CMF4, EC 3.5.99.6
  alpha-D-glucosamine 6-phosphate + H2O = beta-D-fructose 6-phosphate + NH4(+) [RHEA:12172]
  Regulation: Allosterically activated by N-acetylglucosamine 6-phosphate (GlcNAc6P).
  Evidence for the pathway: by sequence model

Pathway: N-acetylneuraminate degradation (amino-sugar metabolism) in Pasteurella multocida (strain Pm70).
